WASF1: innate immunity interactions
Curated in InnateDB. Organism: Homo sapiens.

Complex of 3 interactors (physical interaction). anti tag coimmunoprecipitation, umbilical vein endothelial cell line, PMID 12855698
ZNF511 interacts with WASF1 (physical association). anti tag coimmunoprecipitation, epithelial cell, embryonic kidney cell line, PMID 26186194